Pathway figure: Hypothetical model of Se homeostasis in brain
Paper: Cell-Type Specific Analysis of Selenium-Related Genes in Brain. Alexandru R. Sasuclark, et al. Antioxidants (Basel). 2019 May;8(5):120. PMC6562762, F8
Possible Homo sapiens genes, matched automatically to the figure's text: SELENOP, SELENBP1, SELENOF, GPX4, SELENOW
Possible Mus musculus genes, matched automatically to the figure's text: Selenop, Selenbp1, Selenof, Gpx4, Selenow

Caption: Hypothetical model of Se homeostasis in brain. Circulating SELENOP present in blood and cerebrospinal fluid (CSF) is taken up by LRP8-positive cells in the epithelial (blood–brain barrier) and ependymal (brain–CSF barrier) layers, resynthesized in neighboring astrocytes, and released to supply LRP8-positive neurons with Se. Within astrocytes, SELENBP1 may sequester Se away from selenoprotein synthesis and thereby negatively regulate SELENOP synthesis. Evidence also indicates the existence of parallel, non-SELENOP pathway by which a small molecule form of Se enters the brain.
